Pathway figure: Schematic diagram of hypoxia-induced pyroptosis in myoblasts
Paper: Hypoxia-Induced ROS Contribute to Myoblast Pyroptosis during Obstructive Sleep Apnea via the NF-κB/HIF-1α Signaling Pathway. Li-Ming Yu, et al. Oxid Med Cell Longev. 2019;2019:4596368. PMC6927050, F8
Candidate Homo sapiens genes, from OCR of the figure and alias matching: GSDMD, PAX7, NLRP3

Caption: Schematic diagram of hypoxia-induced pyroptosis in myoblasts. Hypoxia increases ROS production, which activates the NLRP3 inflammasome to release activated caspase-1. Activated caspase-1 cleaves GSDMD into GSDMD-p30 and pro-IL-1β into mature IL-1β, leading to membrane rupture and inflammatory responses. Moreover, hypoxia induces the nuclear translocation of the key transcriptional factor HIF-1α and activates the NF-κB signaling pathway, regulating the transcription of myogenic and inflammatory genes.
